Protein: BNIP3 (BCL2 interacting protein 3)
Organism: Homo sapiens
Source: PhosphoSitePlus regulatory sites
Protein type: Membrane protein, integral; Mitochondrial
UniProt: Q12983

Modified sites with a known effect (3):
- S17 phosphorylation: QEESLQGsWVELHFS | domain BNIP3 | function: protein stabilization; molecular association, regulation; intracellular localization | process: autophagy, induced; cell growth, inhibited | protein binding: LC3B (induced); GABARAPL2 (induced) | note: modulates mitophagy; S82 is required for binding and S89 positively regulates the affinity for LC3B and GABARAPL2.  Mitochondrial degradation. | PMID 23209295; 34654847
- S24 phosphorylation: SWVELHFsNNGNGGS | domain BNIP3 | function: molecular association, regulation; intracellular localization | process: autophagy, induced | protein binding: LC3B (induced); GABARAPL2 (induced) | note: S82 is required for binding and S89 positively regulates the affinity for LC3B and GABARAPL2.  Mitochondrial degradation. | PMID 23209295
- T188 phosphorylation: IYIGRRLtTSTSTF_ | domain BNIP3 | function: molecular association, regulation | protein binding: OPA1 (disrupted) | note: prevents mitochondrial damage, prevents cell death | PMID 26102349
